MNXR206895: reaction in the MetaNetX namespace

Reaction: Sm (D18:1/14:0), Sphingomyelin (MNXM1560746) [side 1] + H(+) (MNXM1) [side 2] + ADP (MNXM40333) [side 2] + phosphate (MNXM9) [side 2] = Sm (D18:1/14:0), Sphingomyelin (MNXM1560746) [side 2] + ATP (MNXM3) [side 2] + H2O (WATER) [side 2]
Mass and charge balanced. Transport between compartments.

The same reaction in each source database:
- VMH SPHMYLN18114_hs_ATPt: Water [cytosol] + ATP [cytosol] + Sm (D18:1/14:0), Sphingomyelin [cytosol] => h [cytosol] + ADP [cytosol] + hydrogenphosphate [cytosol] + Sm (D18:1/14:0), Sphingomyelin [extracellular]
